Lipid IV(A) biosynthesis in Neisseria meningitidis serogroup B (strain ATCC BAA-335 / MC58)

Class: Glycolipid biosynthesis

Sub-pathway: lipid IV(A) from (3R)-3-hydroxytetradecanoyl-[acyl-carrier-protein] and UDP-N-acetyl-alpha-D-glucosamine
Step 1 of 6: Acyl-[acyl-carrier-protein]--UDP-N-acetylglucosamine O-acyltransferase, gene lpxA (NMB0178), UniProt P95379, EC 2.3.1.129
  a (3R)-hydroxyacyl-[ACP] + UDP-N-acetyl-alpha-D-glucosamine = a UDP-3-O-[(3R)-3-hydroxyacyl]-N-acetyl-alpha-D-glucosamine + holo-[ACP] [RHEA:67812]
  Location: Cytoplasm
  Function: Involved in the biosynthesis of lipid A, a phosphorylated glycolipid that anchors the lipopolysaccharide to the outer membrane of the cell.
  Evidence for the pathway: by sequence model
Step 2 of 6: UDP-3-O-acyl-N-acetylglucosamine deacetylase, gene lpxC (NMB0017), UniProt Q9K1Q3, EC 3.5.1.108
  a UDP-3-O-[(3R)-3-hydroxyacyl]-N-acetyl-alpha-D-glucosamine + H2O = a UDP-3-O-[(3R)-3-hydroxyacyl]-alpha-D-glucosamine + acetate [RHEA:67816]
  Cofactors: Zn(2+)
  Evidence for the pathway: by sequence model
Step 4 of 6: UDP-2,3-diacylglucosamine hydrolase, gene lpxH (NMB0544), UniProt Q9K0P2, EC 3.6.1.54
  UDP-2-N,3-O-bis[(3R)-3-hydroxytetradecanoyl]-alpha-D-glucosamine + H2O = 2-N,3-O-bis[(3R)-3-hydroxytetradecanoyl]-alpha-D-glucosaminyl 1-phosphate + UMP + 2 H(+) [RHEA:25213]
  Cofactors: Mn(2+)
  Location: Cell inner membrane; Peripheral membrane protein; Cytoplasmic side
  Evidence for the pathway: by sequence model
Step 6 of 6: Tetraacyldisaccharide 4'-kinase, gene lpxK (NMB0672), UniProt Q9K0D7, EC 2.7.1.130
  a lipid A disaccharide + ATP = a lipid IVA + ADP + H(+) [RHEA:67840]
  Function: Transfers the gamma-phosphate of ATP to the 4'-position of a tetraacyldisaccharide 1-phosphate intermediate (termed DS-1-P) to form tetraacyldisaccharide 1,4'-bis-phosphate (lipid IVA).
  Evidence for the pathway: by sequence model
